Organism: Homo sapiens
Source: miRTarBase
Content: experimentally tested microRNA to target interactions; genes are those of the organism named

Weak evidence from HITS-CLIP, PMID 23313552 (1):
BACH1

Weak evidence from HITS-CLIP, PMID 23824327 (3):
- AKAP13 (A-kinase anchoring protein 13)
- PEX2 (peroxisomal biogenesis factor 2)
- SRGAP1 (SLIT-ROBO Rho GTPase activating protein 1)

Weak evidence from HITS-CLIP, PMID 27418678 (1):
- ATXN7L1 (ataxin 7 like 1)

Weak evidence from PAR-CLIP, PMID 21572407 (2):
ARC, PANK3

Weak evidence from PAR-CLIP, PMID 22012620 (3):
- CRIM1 (cysteine rich transmembrane BMP regulator 1)
- SERF1A (small EDRK-rich factor 1A)
- SERF1B (small EDRK-rich factor 1B)

Weak evidence from PAR-CLIP, PMID 23446348 (3):
- TNRC6A (trinucleotide repeat containing adaptor 6A)
- KCTD15 (potassium channel tetramerization domain containing 15)
- ZRSR2P1 (ZRSR2 pseudogene 1)

Weak evidence from PAR-CLIP, PMID 23592263 (4):
ANKEF1, GNG5, RETREG3, SYNJ2BP

Weak evidence from PAR-CLIP, PMID 24398324 (1):
MYC

Weak evidence from PAR-CLIP, PMID 27292025 (1):
PNPLA4

microRNA: hsa-miR-8074
